Relations of Homo sapiens POLR3K in Comparative Toxicogenomics Database, through Pathway Commons
This database curates links between chemicals and genes. Its gene-to-gene pairs are inferred by rule, often only because both genes are linked to the same chemical, so the cited papers may not show a direct effect.

POLR3K has its expression controlled by PIK3CA [PMID 20453058].
POLR3K is affected by 2-palmitoylglycerol [PMID 37199045]; Copper [PMID 20971185]; N(alpha)-methyl-L-tryptophan [PMID 31054353]; aflatoxin B1 [PMID 27153756]; all-trans-retinoic acid [PMID 17218384]; atrazine [PMID 22378314]; bisphenol A [PMID 20678512, 25181051, 29275510]; cobalt dichloride [PMID 19376846]; copper(II) sulfate [PMID 19549813]; cyclosporin A [PMID 20106945]; dicrotophos [PMID 28302478]; dioxygen [PMID 26516004]; hydrogen peroxide [PMID 18951874]; isobutanol [PMID 29432896]; lead diacetate [PMID 22839698]; piroxicam [PMID 21858171]; progesterone [PMID 18037150]; silicon dioxide [PMID 25895662]; sodium arsenite [PMID 28595984, 29361514, 34032870]; temozolomide [PMID 31758290]; thapsigargin [PMID 22378314]; theophylline [PMID 18951874]; troglitazone [PMID 19140230]; tunicamycin [PMID 22378314]; urethane [PMID 28818685].
POLR3K is affected by valproic acid [PMID 23179753]; zinc protoporphyrin [PMID 22839698].